Pyridoxal 5'-phosphate biosynthesis in Streptococcus pneumoniae (strain ATCC 700669 / Spain 23F-1)

Class: Cofactor biosynthesis

Member: Pyridoxal 5'-phosphate synthase subunit PdxS, gene pdxS (SPN23F14320), UniProt B8ZL14, EC 4.3.3.6
  aldehydo-D-ribose 5-phosphate + D-glyceraldehyde 3-phosphate + L-glutamine = pyridoxal 5'-phosphate + L-glutamate + phosphate + 3 H2O + H(+) [RHEA:31507]
  Evidence for the pathway: by sequence model
Member: Pyridoxal 5'-phosphate synthase subunit PdxT, gene pdxT (SPN23F14310), UniProt B8ZL13, EC 4.3.3.6, 3.5.1.2
  aldehydo-D-ribose 5-phosphate + D-glyceraldehyde 3-phosphate + L-glutamine = pyridoxal 5'-phosphate + L-glutamate + phosphate + 3 H2O + H(+) [RHEA:31507]
  L-glutamine + H2O = L-glutamate + NH4(+) [RHEA:15889]
  Function: Catalyzes the hydrolysis of glutamine to glutamate and ammonia as part of the biosynthesis of pyridoxal 5'-phosphate. The resulting ammonia molecule is channeled to the active site of PdxS.
  Evidence for the pathway: by sequence model
